Trem3 (MGI:MGI:1930003)
Organism: Mus musculus
Type: Gene Ontology causal activity model

Annotated activities:
- Trem3 acts causally upstream of or within cell migration [PMID 23241959]
- Trem3 acts causally upstream of or within neutrophil chemotaxis [PMID 23241959]
- Trem3 acts causally upstream of or within neutrophil extravasation [PMID 23241959]
- Trem3 acts causally upstream of or within chemokine production [PMID 23241959]
- Trem3 acts causally upstream of or within cytokine production [PMID 23241959]
- Trem3 acts causally upstream of or within cytokine production involved in immune response [PMID 23241959]
- Trem3 acts causally upstream of or within neutrophil-mediated killing of gram-negative bacterium [PMID 23241959]
- Trem3 has protein binding [PMID 11754004]